A compound

Properties:
Formula: C10H14O2
Exact mass: 166.0994
Mol weight: 166.22

Classification:
Lipids > PR  Prenol lipids > PR01 Isoprenoids > PR0102 C10 isoprenoids (monoterpenes) > PR010207 Iridoid, 10-alkyliridoid and secoiridoid monoterpenoids
Phytochemical compounds > Terpenoids > Monoterpenoids (C10) > Iridoids

Name of this compound: Dolichodial
KEGG compound C09777
Also called: Iridial

Cross-references:
CAS: 5951-57-5
PubChem: 11965
LIPIDMAPS: LMPR0102070037
KNApSAcK: C00003079
NIKKAJI: J12.793K
